Nkiras2 (MGI:MGI:1919216)
Organism: Mus musculus
Type: Gene Ontology causal activity model

Annotated activities:
- Nkiras2 has GTPase activating protein binding; input Ralgapa2 [physical interaction: PMID 25220458]
- Nkiras2 has GTPase activating protein binding; input Ralgapa1 [physical interaction: PMID 25220458]
- Nkiras2 acts causally upstream of or within Ral protein signal transduction [genetic interaction: PMID 25220458]
- Nkiras2 acts causally upstream of or within surfactant homeostasis [genetic interaction: PMID 25220458]
- Nkiras2 acts causally upstream of or within regulation of tumor necrosis factor-mediated signaling pathway [genetic interaction: PMID 25220458]
- Nkiras2 acts causally upstream of or within regulation of canonical NF-kappaB signal transduction (occurs in embryonic fibroblast) [mutant phenotype: PMID 25220458]
- Nkiras2 acts causally upstream of or within lung alveolus development [genetic interaction: PMID 25220458]
- Nkiras2 acts causally upstream of or within inflammatory response (occurs in embryonic fibroblast) [genetic interaction: PMID 25220458]